1-(9Z-octadecenoyl)-sn-glycero-3-phospho-(1'-sn-glycerol)(out) + H(+)(out) = 1-(9Z-octadecenoyl)-sn-glycero-3-phospho-(1'-sn-glycerol)(in) + H(+)(in)
Rhea reaction RHEA:74419

Participants:
- 1-(9Z-octadecenoyl)-sn-glycero-3-phospho-(1'-sn-glycerol) [1-(9Z-octadecenoyl)-sn-glycero-3-phospho-(1'-sn-glycerol)(1−)] (outside): CHEBI:72828; formula C24H46O9P, charge -1; SMILES CCCCCCCC/C=C\CCCCCCCC(=O)OC[C@@H](O)COP(=O)([O-])OC[C@@H](O)CO
- H(+) [hydron] (outside): CHEBI:15378; formula H, charge 1; SMILES [H+]
- 1-(9Z-octadecenoyl)-sn-glycero-3-phospho-(1'-sn-glycerol) [1-(9Z-octadecenoyl)-sn-glycero-3-phospho-(1'-sn-glycerol)(1−)] (inside): CHEBI:72828; formula C24H46O9P, charge -1; SMILES CCCCCCCC/C=C\CCCCCCCC(=O)OC[C@@H](O)COP(=O)([O-])OC[C@@H](O)CO
- H(+) [hydron] (inside): CHEBI:15378; formula H, charge 1; SMILES [H+]
Reaction SMILES (left to right): CCCCCCCC/C=C\CCCCCCCC(=O)OC[C@@H](O)COP(=O)([O-])OC[C@@H](O)CO.[H+]>>CCCCCCCC/C=C\CCCCCCCC(=O)OC[C@@H](O)COP(=O)([O-])OC[C@@H](O)CO.[H+]
Status: approved, transport across a membrane, chemically balanced.
Specific form of: 1-acyl-sn-glycero-3-phospho-(1'-sn-glycerol)(out) + H(+)(out) = 1-acyl-sn-glycero-3-phospho-(1'-sn-glycerol)(in) + H(+)(in) (RHEA:74443)

Enzymes curated in Swiss-Prot (4 proteins, 4 organisms):
- Homo sapiens (Human): SPNS1, Protein spinster homolog 1 (Q9H2V7; experimental; PMID:36161949)
- Bos taurus (Bovine): SPNS1, Protein spinster homolog 1 (Q08DX7; by similarity)
- Mus musculus (Mouse): Spns1, Protein spinster homolog 1 (Q8R0G7; by similarity)
- Rattus norvegicus (Rat): Spns1, Protein spinster homolog 1 (Q2YDU8; by similarity)

Literature: PMID:36161949
